Possible Homo sapiens genes, matched automatically to the figure's text: IL2RA, CXCL12, CXCL9, CXCL1, CXCL8, CCL11, HGF

Caption: A biological pathway perspective for the 13 serum analytes that were strongly associated with CD in this study (P < 0.0015). These 13 analytes were found to be significantly elevated in the sera of CD patients and reflect the complex nature of the inflammatory processes that are ongoing in these patients. Many of these are chemoattractants, produced and secreted by a variety of cells such as epithelial cells (CCL11), neutrophils (CXCL8, CXCL9), monocytes/macrophages (CXCL1), and play an important role in the recruitment (dashed arrows) of neutrophils, eosinophils, and T cells. Many of the other analytes play important roles in regulation and crosstalk of immune cells/response (IL-7, soluble IL-2Rα, IFN-γ, IL-18) tissue regeneration (IL-6, HGF), angiogenesis (VEGF, HGF), and cellular differentiation (IL-5). Though most of these analytes are common to all CD subgroups (based on disease behavior and disease location), some seem to be more strongly associated with ileal (red) or colorectal location (green). Analytes are positioned next to the cells that are primarily responsible for their production and secretion. Dashed arrows represent chemoattractant properties of denoted cytokine/chemokine.
Paper: Serum Analyte Profiles Associated With Crohn’s Disease and Disease Location. Gabrielle Boucher, et al. Inflamm Bowel Dis. 2022 Jan;28(1):9-20. PMC8730700, F3
Pathway figure: Serum Analyte Profiles Associated With Crohn’s Disease and Disease Location
